Reaction: alpha-D-galactose 1-phosphate (MNXM1364213) + H2O (WATER) = alpha-D-galactose (MNXM1364486) + phosphate (MNXM9)
Mass and charge balanced.

The same reaction in each source database:
- SABIO-RK: H2O + Galactose 1-phosphate = Phosphate + Galactose

Names: sugar-phosphatase
EC numbers: 3.1.3.23 (sugar-phosphatase)
Source identifiers: SABIO-RK 9957
MetaNetX MNXR198578
